KCNN4 (Homo sapiens): relations recorded in PhosphoSitePlus

KCNN4 has its phosphorylation controlled by PRKACA [PMID 10617655, 25274816].